Ccrn4l: innate immunity interactions
Curated in InnateDB. Organism: Mus musculus.

- Complex of 45 interactors (physical association; Oasl1 dna, Irf7 dna, Fgl2 dna, Ccl5 dna, Edil3 dna, Hist1h2bb dna, Il10 dna, Rsad2 dna, Ccrn4l dna, Mx1 dna, Cd72 dna, Ifih1 dna, Cmpk2 dna, Zfp583 dna, Cbr2 dna, Oas3 dna, Mx2 dna, Gpr85 dna, Ifi27l2a dna, Bank1 dna, Olfr1230 dna, Oasl2 dna, Il27 dna, Stard6 dna, Ddx60 dna, Ddhd1 dna, Nusap1 dna, Nt5c3 dna, Rtp4 dna, Mrto4 dna, Cenpw dna, Htr2a dna, Siglec1 dna, Fbxo39 dna, Rad51 dna, Usp18 dna, Cdkn2c dna, Rdh14 dna, Plk1 dna, Ddx58 dna, Gm5129 dna, Dhx58 dna). chromatin immunoprecipitation assay, macrophage, bone marrow, PMID 22982991